Curated chemical-gene interactions, Comparative Toxicogenomics Database
Organism: Homo sapiens

The compound results in decreased susceptibility to protein:
- C5, CXCL8 (PMID 10477617)

Interactions in context:
- the compound inhibits the reaction [C5 protein results in increased abundance of Leukotriene B4] (PMID 10477617)

Compound: MK 0591 (MeSH C078266)
